A KEGG ortholog group

[Pathways]
- cAMP signaling pathway (map04024)
- Olfactory transduction (map04740)

[Functional classification]
- KEGG Orthology (KO) > Brite Hierarchies > Protein families: signaling and cellular processes > Ion channels
- Ion channels > Voltage-gated cation channels > Cyclic nucleotide-gated channel (CNG)

The ortholog described above: cyclic nucleotide gated channel alpha 2
KEGG ortholog K04949
Symbol: CNGA2

[Genes in model organisms]
- Homo sapiens (human): CNGA2
- Mus musculus (house mouse): Cnga2
- Rattus norvegicus (rat): Cnga2
- Danio rerio (zebrafish): cnga2b, cnga2a

[Cross-references]
- GO: 0005221
- TC: 1.A.1.5.1 1.A.1.5.4

[References]
- Kwan HY et al. CNGA2 contributes to ATP-induced noncapacitative Ca2+ influx in vascular endothelial cells. J Vasc Res 47:148-56 (2010) doi:10.1159/000235969
